DMPK (Homo sapiens): relations recorded in Comparative Toxicogenomics Database

DMPK is affected by 4-\{[(5,5,8,8-tetramethyl-5,6,7,8-tetrahydronaphthalen-2-yl)carbonyl]amino\}benzoic acid [PMID 16982809]; Delta(9)-tetrahydrocannabinol [PMID 29691375]; Rosiglitazone [PMID 16982809]; amosite asbestos [PMID 29626692]; aristolochic acid A [PMID 33212167]; arsenite(3-) [PMID 23974009]; benzo[a]pyrene [PMID 27901495]; cadmium atom [PMID 35301059]; crocidolite asbestos [PMID 29626692]; cyclosporin A [PMID 22147139]; doxorubicin [PMID 29803840]; gold molecular entity [PMID 34973136]; methyl methanesulfonate [PMID 23649840]; paracetamol [PMID 22230336]; prothioconazole [PMID 35048155]; quercetin [PMID 16455785, 21632981]; sunitinib [PMID 31533062]; urethane [PMID 28818685].